Acetylcholine turnover
Class: enzyme

Members:
1. choline O-acetyltransferase: CHAT (choline O-acetyltransferase)
2. acetylcholinesterase (Yt blood group): ACHE (acetylcholinesterase (Yt blood group))
3. butyrylcholinesterase: BCHE (butyrylcholinesterase)